1-O-hexadecyl-2-acetyl-sn-glycero-3-phosphate + H2O = 1-O-hexadecyl-sn-glycero-3-phosphate + acetate + H(+)
Rhea reaction RHEA:41704

Left side:
- 1-O-hexadecyl-2-acetyl-sn-glycero-3-phosphate [1-palmityl-2-acetyl-sn-glycero-3-phosphate(2−)]: CHEBI:78385; formula C21H41O7P, charge -2; SMILES CCCCCCCCCCCCCCCCOC[C@H](COP(=O)([O-])[O-])OC(C)=O
- H2O [water]: CHEBI:15377; formula H2O, charge 0; SMILES O
Right side:
- 1-O-hexadecyl-sn-glycero-3-phosphate [1-hexadecyl-sn-glycero-3-phosphate(2−)]: CHEBI:77580; formula C19H39O6P, charge -2; SMILES CCCCCCCCCCCCCCCCOC[C@@H](O)COP(=O)([O-])[O-]
- acetate: CHEBI:30089; formula C2H3O2, charge -1; SMILES CC(=O)[O-]
- H(+) [hydron]: CHEBI:15378; formula H, charge 1; SMILES [H+]
Reaction SMILES (left to right): CCCCCCCCCCCCCCCCOC[C@H](COP(=O)([O-])[O-])OC(C)=O.[H]O[H]>>CCCCCCCCCCCCCCCCOC[C@@H](O)COP(=O)([O-])[O-].CC(=O)[O-].[H+]
Status: approved, chemically balanced.

Enzymes curated in Swiss-Prot (11 proteins, 6 organisms):
- Bos taurus (Bovine): PAFAH1B2P68402, Platelet-activating factor acetylhydrolase IB subunit alpha2 (P68401; physiological direction left-to-right; experimental; PMID:10542206); PAFAH1B3, Platelet-activating factor acetylhydrolase IB subunit alpha1 (Q29460; physiological direction left-to-right; experimental; PMID:10542206)
- Gallus gallus (Chicken): PAFAH1B2, Platelet-activating factor acetylhydrolase IB subunit alpha2 (Q5ZMS2; physiological direction left-to-right; by similarity)
- Homo sapiens (Human): PAFAH1B2, Platelet-activating factor acetylhydrolase IB subunit alpha2 (P68402; physiological direction left-to-right; by similarity); PAFAH1B3, Platelet-activating factor acetylhydrolase IB subunit alpha1 (Q15102; physiological direction left-to-right; by similarity)
- Mus musculus (Mouse): Pafah1b3, Platelet-activating factor acetylhydrolase IB subunit alpha1 (Q61205; physiological direction left-to-right; by similarity); Pafah1b2, Platelet-activating factor acetylhydrolase IB subunit alpha2 (Q61206; physiological direction left-to-right; by similarity)
- Pongo abelii (Sumatran orangutan) (Pongo pygmaeus abelii): PAFAH1B2, Platelet-activating factor acetylhydrolase IB subunit alpha2 (Q5R4G2; physiological direction left-to-right; by similarity); PAFAH1B3, Platelet-activating factor acetylhydrolase IB subunit alpha1 (Q5R6X1; physiological direction left-to-right; by similarity)
- Rattus norvegicus (Rat): Pafah1b3, Platelet-activating factor acetylhydrolase IB subunit alpha1 (O35263; physiological direction left-to-right; by similarity); Pafah1b2, Platelet-activating factor acetylhydrolase IB subunit alpha2 (O35264; physiological direction left-to-right; by similarity)

Literature: PMID:10542206
